Organism: Homo sapiens
Type: enzyme
EC: 2.8.2.4
Location: Cytoplasm
General function: Involved in sulfotransferase activity
Specific function: Sulfotransferase that utilizes 3'-phospho-5'-adenylyl sulfate (PAPS) as sulfonate donor to catalyze the sulfate conjugation of estradiol and estrone. May play a role in the regulation of estrogen receptor activity by metabolizing free estradiol. Maximally sulfates beta-estradiol and estrone at concentrations of 20 nM. Also sulfates dehydroepiandrosterone, pregnenolone, ethinylestradiol, equalenin, diethylstilbesterol and 1-naphthol, at significantly higher concentrations; however, cortisol, testosterone and dopamine are not sulfated.
Domains: Sulfotransfer_1 (PF00685)

Reactions
reaction R02350 (experimental data)

Associated metabolites
Estrone sulfate; Estrone; Phosphoadenosine phosphosulfate; Adenosine 3',5'-diphosphate; Testosterone; Cyclizine (PMID 1397064); Triclosan (PMID 15269185)

Pathways
17-Beta Hydroxysteroid Dehydrogenase III Deficiency (SMP00356); Acetaminophen Metabolism Pathway (SMP00640); Androgen and Estrogen Metabolism (SMP00068); Aromatase deficiency (SMP00565); Estrone Metabolism (SMP30880); Steroid hormone biosynthesis (map00140); Sulfite oxidase deficiency (SMP00532); Sulfur metabolism (map00920); Sulfur metabolism (map00920)

Gene Ontology
Biological process: sulfation; xenobiotic metabolic process; 3'-phosphoadenosine 5'-phosphosulfate metabolic process; female pregnancy; estrogen metabolic process
Cellular component: nuclear membrane; cytosol
Function: catalytic activity; transferase activity; transferase activity, transferring sulfur-containing groups; sulfotransferase activity
Molecular function: estrone sulfotransferase activity; flavonol 3-sulfotransferase activity; steroid sulfotransferase activity; steroid binding

References
PMID 15489334, PMID 8185618, PMID 8530066, PMID 7779757, PMID 10541560, PMID 11884392, PMID 12782487

Protein: Estrogen sulfotransferase (gene SULT1E1, UniProt P49888, HMDBP00346, locus 4q13.1); also called EST-1, ST1E1, Sulfotransferase 1E1, Sulfotransferase, estrogen-preferring